Integration of key signaling pathway in CVDs with immune response
The immune system in cardiovascular diseases: from basic mechanisms to therapeutic implications. Xiaoyan Wang, et al. Signal Transduct Target Ther. 2025;10(NA). PMC12098830, F8

Integration of key signaling pathway in CVDs with immune response. a G protein-coupled receptor (GPCR) signaling pathway; b GFR-related pathway; c Oxidative stress-related pathway; d Cell metabolism-related pathway; e Cell death-related pathway. GPRC G Protein-Coupled Receptor, DAG Diacylglycerol, cAMP Cyclic Adenosine Monophosphate, IP3 Inositol Trisphosphate, GFR Growth factor receptor, EGF Epidermal growth factors, IGF Insulin-like growth factors, EGFR Epidermal growth factor receptors, IGFR Insulin-like growth factor receptors, sMaf Small Musculoaponeurotic Fibrosarcoma, Nrf2 Nuclear Factor Erythroid 2-Related Factor 2, ARE Antioxidant Response Element, ATP Adenosine Triphosphate, TCA Tricarboxylic Acid cycle, BCAAs Branched-Chain Amino Acids, TLR Toll-Like Receptor, IκB Inhibitor of kappa B, NF-κB Nuclear Factor Kappa-light-chain-enhancer of activated B cells, P50 Nuclear Factor NF-kappa-B p50 subunit, P65 Nuclear Factor NF-kappa-B p65 subunit (Created with BioRender.com, https://BioRender.com/p48m296)

Text mining of the figure suggests these Homo sapiens genes: EGF, EGFR, KEAP1, CA1
